Pathway figure: Obesity-Associated Metabolic Signatures Correlate to Clinical and Inflammatory Profiles of Asthma: A Pilot Study
Paper: Obesity-Associated Metabolic Signatures Correlate to Clinical and Inflammatory Profiles of Asthma: A Pilot Study. Ying Liu, et al. Allergy Asthma Immunol Res. 2018 Nov;10(6):628-647. PMC6182193, F3

Caption: KEGG, Kyoto Encyclopedia of Genes and Genomes.
